Large subunit mitochondrial ribosomal proteins
Organism: Homo sapiens
Source: HGNC, mainclass

Members (51):
1. GADD45GIP1, MRPL1, MRPL10, MRPL11, MRPL12, MRPL13, MRPL14, MRPL15, MRPL16, MRPL17, MRPL18, MRPL19, MRPL2, MRPL20, MRPL21, MRPL22, MRPL23, MRPL24, MRPL27, MRPL28, MRPL3, MRPL30, MRPL32, MRPL33, MRPL34, MRPL35, MRPL36, MRPL37, MRPL38, MRPL39, MRPL4, MRPL40, MRPL41, MRPL42, MRPL43, MRPL44, MRPL45, MRPL46, MRPL47, MRPL48, MRPL49, MRPL50, MRPL51, MRPL52, MRPL53, MRPL54, MRPL55, MRPL57, MRPL58, MRPS18A
2. MRPS30